OR2B11 (olfactory receptor, family 2, subfamily B, member 11)
Signalling relations curated in SPIKE. Organism: Homo sapiens.

Member of: Olfactory receptors-F2 (family)